Vmn1r200 (MGI:MGI:2159660)
Organism: Mus musculus
Type: Gene Ontology causal activity model

Annotated activities:
- Vmn1r200 acts causally upstream of or within response to pheromone [sequence similarity: PMID 11802169]
- Vmn1r200 has pheromone binding [sequence similarity: PMID 11802169]
- Vmn1r200 has pheromone receptor activity [sequence similarity: PMID 11802169]
Other statements:
- Vmn1r200 (located in plasma membrane) [sequence similarity: PMID 11802169]